Flavin Mononucleotide
Salmo salar, Comparative Toxicogenomics Database, MeSH D005486

Effects on cell and tissue processes:
- [Dichlorodiphenyl Dichloroethylene affects riboflavin metabolic process] which results in increased abundance of Flavin Mononucleotide, in Hepatocytes, Cells, Cultured (PMID 29148584)
